Text mining of the figure suggests these Homo sapiens genes: EGFR, MTOR, TP53, G6PD, FAS, LPL

Caption: Links between altered glucose and phosphatidylcholine metabolism in breast cancer. Glucose metabolism occurs in cancer cells. Glycolysis is a series of metabolic processes, in which 1 mol of glucose is catabolized to 2 mol of pyruvate. As indicated, several intermediates can fuel the pentose phosphate pathway (PPP) or lead to lipid synthesis. In cancer cells, pyruvate is further converted into lactate. Pyruvate can be imported in the mitochondrial matrix to feed the tricarboxylic acid (TCA) cycle. This step is controlled by pyruvate dehydrogenase kinase (PDK), which can inactivate pyruvate dehydrogenase (PDH). Transporters: Glut, glucose transporter; MCT, monocarboxylate transporter. Metabolites: Ala, alanine; α-KG, α-ketoglutarate; DAG, diacylglycerol; G6P, glucose-6-phosphate; F6P, fructose-6-phosphate; F1,6BP, fructose-1,6-bisphosphate; DHAP, dihydroxyacetone phosphate; Gro3P, sn-glycerol-3-phosphate; GA3P, glyceraldehyde-3-phosphate; G3P, 3-phosphoglycerate; PA, phosphatidate; PEP, phosphoenolpyruvate; TAG, triacylglycerol. Enzymes: ACC, acetyl-CoA carboxylase; FAS, fatty acid synthase; HK, hexokinase; LDH, lactate dehydrogenase; PDK, pyruvate dehydrogenase kinase; PDH, pyruvate dehydrogenase phosphatidylcholine (PtdCho) cycle. Transporters: CHT1, choline high-affinity transporter-1; CTL, choline transporter-like protein; OCT2, organic cation transporter-2. Metabolites: CDP-Cho, cytidine diphosphate choline; Cho, free choline; DAG, diacylglycerol; FFA, free fatty acid; Gro3P, sn-glycerol-3-phosphate; GPCho, glycerophosphocholine; LPtdCho, lysophosphatidylcholine; PA, phosphatidate; PCho, phosphocholine. Enzymes: Kennedy pathway: ChoK, choline kinase (EC 2.7.1.32); CT, cytidylyltransferase (EC 2.7.7.15); PCT, phosphocholine transferase (EC 2.7.8.2). Headgroup hydrolysis pathways: PLC, phospholipase C (EC 3.1.4.3); PLD, phospholipase D (EC 3.1.4.4). Deacylation pathway: PLA1, phospholipase A1 (EC 3.1.1.32); PLA2, phospholipase A2 (EC 3.1.1.4); LPL, lysophospholipase (EC 3.1.1.5); PD, glycerophosphocholine phosphodiesterase (EC 3.1.4.2). Red arrows indicate direction of change in enzyme activity enzymes and metabolite content.
Paper: Key Players in Choline Metabolic Reprograming in Triple-Negative Breast Cancer. Egidio Iorio, et al. Front Oncol. 2016;6:205. PMC5043614, Figure 2
Pathway figure: Links between altered glucose and phosphatidylcholine metabolism in breast cancer
